One subsystem of Recon 2, a genome-scale metabolic model of Homo sapiens, version 2.04: 12 reactions and 2 genes.

reaction | equation | compartment | EC | gene rule | PMID
biotinidase (biotin), nuclear | Biocytin + Water -> Biotin + L-lysinium(1+) | nucleus | 3.5.1.12 | BTD | 16011464, 5867120, 7758201, 8593541
biotinidase (biotin), extracellular | Water + Biocytin -> L-lysinium(1+) + Biotin | extracellular space | 3.5.1.12 | BTD | 12459313, 7509806, 8001986
Apocarboxylase formation | Apocarboxlase (no lys residue) + L-lysinium(1+) -> Water + proton + Apocarboxylase (Lys residue) | cytosol | - | - | 10191093
holocarboxylase synthestase (biotin protein ligase) | Apocarboxylase (Lys residue) + Biotinyl-5'-AMP -> proton + AMP + Holocarboxylase (biotin covalent bound to Lys residue of apoC) | cytosol | - | HLCS | -
proteolysis of apoC-Lys-btn | Water + Holocarboxylase (biotin covalent bound to Lys residue of apoC) -> Apocarboxlase (no lys residue) + Biocytin | cytosol | - | - | -
biotinidase (biotin) | Water + Biocytin -> L-lysinium(1+) + Biotin | cytosol | 3.5.1.12 | BTD | 12459313, 15059618
biotin-[acetyl-CoA-carboxylase] ligase | ATP + proton + Biotin -> Diphosphate + Biotinyl-5'-AMP | cytosol | 6.3.4.15 | HLCS | 12459313, 7842009
Apocarboxylase formation, mitochondrial | Apocarboxlase (no lys residue) + L-lysinium(1+) -> proton + Water + Apocarboxylase (Lys residue) | mitochondrion | - | - | -
holocarboxylase synthestase (biotin protein ligase), mitochondrial | Apocarboxylase (Lys residue) + Biotinyl-5'-AMP -> proton + AMP + Holocarboxylase (biotin covalent bound to Lys residue of apoC) | mitochondrion | - | HLCS | -
proteolysis of apoC-Lys-btn, mitochondrial | Water + Holocarboxylase (biotin covalent bound to Lys residue of apoC) -> Apocarboxlase (no lys residue) + Biocytin | mitochondrion | - | - | -
biotinidase (biotin), mitochondrial | Water + Biocytin -> L-lysinium(1+) + Biotin | mitochondrion | 3.5.1.12 | BTD | 12459313, 15059618
biotin-[acetyl-CoA-carboxylase] ligase, mitochondrial | proton + ATP + Biotin -> Diphosphate + Biotinyl-5'-AMP | mitochondrion | 6.3.4.15 | HLCS | 12459313, 7842009

Genes: HLCS, BTD

Subsystem: Biotin metabolism